CXCL2 (chemokine (C-X-C motif) ligand 2)
Signalling relations curated in SPIKE. Organism: Homo sapiens.

- Upstream: AP-1_I activates (+) CXCL2 by transcription regulation [Kim 2003, PMID 14597166]
- Upstream: FOXL2 activates (+) CXCL2 by transcription regulation [Batista 2007, PMID 17360647]
- Upstream: NFkB activates (+) CXCL2 by transcription regulation [ohtsuka t 1996, PMID 8576166]
- Interacts with: DPP4 [PMID 18275857]; CXCR1 (IP) [PMID 16189514]; CXCR2 (IP) [PMID 16189514]